Trans-D2-cis-D7-tetradecenoyl-ACPs (cpd36982) in ModelSEED biochemistry

formula C25H42N2O8PRS, charge -2; SMILES *[NH2+][C@@H](COP(=O)([O-])OCC(C)(C)[C@@H](O)C(=O)NCCC(=O)NCCSC(=O)/C=C/CCC/C=C\CCCCCC)C(*)=O

Synonyms: a (2E,7Z)-tetradeca-2,7-dienoyl-[acp]; a trans-delta2-cis-delta7-tetradecenoyl-[acp]

MetaCyc Trans-D2-cis-D7-tetradecenoyl-ACPs

Formed in:
- H+ + 3-hydroxy-cis-D7-tetraecenoyl-ACPs <=> H2O + Trans-D2-cis-D7-tetradecenoyl-ACPs (rxn41055)
- NAD + Cis-Delta7-tetradecenoyl-ACPs <=> NADH + Trans-D2-cis-D7-tetradecenoyl-ACPs (rxn47308)